Organism: Homo sapiens
Source: DisGeNet, disease

Members (36):
1. ACTL9, CARD11, CCDC80, CCL11, CCL17, CCL22, CCL24, CCL5, CCR3, CCR5, CXCL10, CXCR3, EMSY, FLG, GLB1, IFNG, IFNL3, IL10, IL13, IL1B, IL31, IL33, IL4, IL5, IL6, MAPK8, OVOL1, PPARA, S100A8, SELE, SLC11A1, STAT6, TSLP, VNN1, VNN2, ZNF365

Category: Dermatitis, Atopic